Target: CTAG1B
Organism: Homo sapiens
Identifier: P78358
Protein name: Cancer/testis antigen 1

Regulation collected from pathway and interaction resources:
- Signalling regulators without a cited paper, each inhibits CTAG1B: CALR [Wang]
- CTCFL (Transcriptional repressor CTCFL) induces transcription of CTAG1B [ExTRI, GOA; PMID 16140944, 17260018]
- Small molecules without a cited paper, each acts on CTAG1B: 451668, 5352062 [CancerDrugsDB]
- Binding partners, no direction known: MAGEC1 [HPRD, Lit-BM-17, SPIKE; PMID 17137291, 17145710]; UBQLN1 [HuRI, IntAct; PMID 25416956, 32296183]

Intercellular roles and location: intracellular, transmembrane